EC 1.3.8.7: medium-chain acyl-CoA dehydrogenase

Reaction catalysed:
- a medium-chain 2,3-saturated fatty acyl-CoA + oxidized [electron-transfer flavoprotein] + H(+) = a medium-chain (2E)-enoyl-CoA + reduced [electron-transfer flavoprotein]
Other names: acyl CoA dehydrogenase; acyl coenzyme A dehydrogenase; acyl dehydrogenase; fatty-acyl-CoA dehydrogenase; fatty acyl coenzyme A dehydrogenase; general acyl CoA dehydrogenase
Comments:
- One of several enzymes that catalyze the first step in fatty acids beta-oxidation.
- The enzyme from pig liver can accept substrates with acyl chain lengths of 4 to 16 carbon atoms, but is most active with C8 to C12 compounds.
- The enzyme from rat does not accept C16 at all and is most active with C6-C8 compounds. cf. EC 1.3.8.1, EC 1.3.8.8 and EC 1.3.8.9.
- Formerly EC 1.3.2.2 and EC 1.3.99.3.
Class: Oxidoreductases (EC 1.-.-.-) > Acting on the CH-CH group of donors (EC 1.3.-.-) > With a flavin as acceptor (EC 1.3.8.-)
Rhea reactions: a medium-chain 2,3-saturated fatty acyl-CoA + oxidized [electron-transfer flavoprotein] + H(+) = a medium-chain (2E)-enoyl-CoA + reduced [electron-transfer flavoprotein] (RHEA:14477)
Cofactors recorded on its proteins: FAD (26)
Pathways recorded on its proteins:
- Lipid metabolism; mitochondrial fatty acid beta-oxidation (16)
- Lipid metabolism; fatty acid beta-oxidation (5)
- Lipid metabolism; fatty acid metabolism (2)

Swiss-Prot proteins (26 in 17 organisms):
- Bos taurus (Bovine): ACADM (Q3SZB4)
- Caenorhabditis briggsae: acdh-10 (A8XNF0), CBG00953 (A8WP91)
- Caenorhabditis elegans: acdh-10 (Q22347)
- Drosophila melanogaster (Fruit fly): Mcad (Q9VSA3)
- Escherichia coli (strain K12): fadE (Q47146)
- Escherichia coli O157:H7: fadE (Q8X7R2)
- Homo sapiens (Human): ACAD9 (Q9H845), ACADL (P28330), ACADM (P11310)
- Macaca fascicularis (Crab-eating macaque) (Cynomolgus monkey): ACADL (Q60HI0), ACADM (Q8HXY8)
- Mus musculus (Mouse): Acad9 (Q8JZN5), Acadl (P51174), Acadm (P45952)
- Mycobacterium tuberculosis (strain ATCC 25618 / H37Rv): fadE5 (O53666)
- Mycolicibacterium smegmatis (strain ATCC 700084 / mc(2)155) (Mycobacterium smegmatis): fadE5 (Q3L887)
- Pan troglodytes (Chimpanzee): ACADM (A5A6I0)
- Rattus norvegicus (Rat): Acad9 (B1WC61), Acadl (P15650), Acadm (P08503)
- Salmonella typhi: fadE (Q8Z937)
- Salmonella typhimurium (strain LT2 / SGSC1412 / ATCC 700720): fadE (Q8ZRJ7)
- Sus scrofa (Pig): ACADL (P79274), ACADM (P41367)
- Yersinia pestis: fadE (Q8ZBY6)
